CD96: pathway-derived functional interactions
Reactome functional interaction network. Organism: Homo sapiens.

- CD96 is functionally linked, without direction, to [same complex, shared input] PVR.